Metabolic pathways connecting gene expression, DNA methylation, and targeted metabolomic data
Short- and long-term effects of perinatal phthalate exposures on metabolic pathways in the mouse liver. Kari Neier, et al. Environ Epigenet. 2020;6(1):dvaa017. PMC7757125, F9

Metabolic pathways connecting gene expression, DNA methylation, and targeted metabolomic data. Arrows represent conversion of one metabolite to another and –| indicates negative regulation. Italicized genes encode enzymes responsible for these enzymatic conversions. *Denotes genes in the acetyl-CoA metabolic process pathway that were up-regulated in one or more phthalate-exposed groups of females relative to controls via edgeR QLF differential expression analyses at either PND21 or 10 months with unadjusted P-values <0.10. Decreased hepatic acetyl-CoA levels observed in phthalate-exposed females at PND21 (blue arrows) in conjunction with up-regulation of the genes outlined above suggest that acetyl-CoA was being used for production of fatty acids at PND21. Increased hepatic acetyl-CoA and acylcarnitine levels observed in 10-month females perinatally exposed to phthalates (purple arrows) in conjunction with up-regulation of the genes outlined above suggest that oxidation of fatty acids was increasing acetyl-CoA production. δCpt1b mRNA expression was increased in phthalate-exposed 10-month females via post hoc examination of RNA-seq edgeR QLF differential expression results, further supporting that fatty acid oxidation was increased. ψIncreased Acly mRNA expression as measured via RT-qPCR and decreased Acly promoter DNA methylation were associated with decreased acetyl-CoA levels at PND21, and increased ϕFasn promoter DNA methylation was associated with decreased acetyl-CoA levels at PND21

Candidate Homo sapiens genes, from OCR of the figure and alias matching: MPC1, MPC2, PDK2, PDK4, ACACA, DLD, ACACB, ACSS2, PDC, MLYCD, FASN, CS, CAT
Candidate Mus musculus genes, from OCR of the figure and alias matching: Mpc1, Mpc2, Pdk2, Pdk4, Acaca, Dld, Acacb, Acss2, Pdc, Mlycd, Fasn, Cs, Cat, Cpt2
